Organism: Homo sapiens

Regulation collected from pathway and interaction resources:
TP53 (Cellular tumor antigen p53) activates [this gene product] [ACSN, DIP, HINT, HPRD, SPIKE, Wang; PMID 10716435, 12615712, 19015526, 12565178, 16713569]
ATM (Serine-protein kinase ATM) activates [this gene product] [PhosphoSite, REACH, RLIMS-P, SIGNOR, SPIKE, Sparser, iPTMnet; PMID 19015526, 21415168, 25101980, 29237424]
MDM2 (E3 ubiquitin-protein ligase Mdm2) inhibits [this gene product] [SPIKE; PMID 19015526]
Signalling regulators without a cited paper, each activates [this gene product]: CSE1L [Wang]
TP53 (Cellular tumor antigen p53) induces transcription of [this gene product] [DoRothEA-reviews, ExTRI, IntAct, KEGG, PAZAR, ReMap, RegNetwork, TFactS, TRED, TRRUST, DoRothEA confidence A; PMID 10716435, 10980602, 15856024, 17658469, 18474260, 19837670]
TP73 (Tumor protein p73) induces transcription of [this gene product] [GEREDB, HTRIdb; PMID 10980602, 21245298]
CREB1 (Cyclic AMP-responsive element-binding protein 1) induces transcription of [this gene product] [ARACNe-GTEx, RegNetwork, TRED, TRRUST, DoRothEA confidence A; PMID 11978967]
EGR1 (Early growth response protein 1) represses transcription of [this gene product] [ExTRI, NTNU.Curated, PAZAR, DoRothEA confidence D; PMID 24214128]
FOXP3 (Forkhead box protein P3) regulates transcription of [this gene product] [HTRIdb; PMID 20554955]
GLI1 (Transcription activator GLI1) induces transcription of [this gene product] [TFactS; PMID 19095649]
NFKB1 (Nuclear factor NF-kappa-B p105 subunit) induces transcription of [this gene product] [RegNetwork, TRED, TRRUST, DoRothEA confidence A; PMID 11978967]
POU2F1 (POU domain, class 2, transcription factor 1) induces transcription of [this gene product] [RegNetwork, TRED, TRRUST, DoRothEA confidence A; PMID 11978967]
Small molecules without a cited paper, each acts on [this gene product]: 119182, 20279, 3657, 60750, 6253, 657237 [CancerDrugsDB]
Phosphorylation at Ser72 by ATM [PhosphoSite, REACH, RLIMS-P, SIGNOR, Sparser; PMID 19015526, 21415168, 25101980, 29237424]
Phosphorylation at Ser144 by ATM [PhosphoSite]
Binding partners, no direction known: [this gene product] [HINT, IntAct; PMID 19728742, 25502805, 25416956, 31515488]

Intercellular roles and location: intracellular, receptor, transmembrane, transmembrane predicted

Target: RRM2B
Identifier: Q7LG56
Protein name: Ribonucleoside-diphosphate reductase subunit M2 B